Operon: lpxL
Species: Escherichia coli K-12 MG1655
Database: RegulonDB 14.5
Location: 1115662-1116582, reverse strand
Promoter sequences: the transcription start is the capital letter

Genes in order:
1. lpxL (b1054): lauroyl acyltransferase

Transcription units:
- lpxL, from promoter lpxLp, start -127 from lpxL, sequence gcggcatgatatagcaattatcgataattaacatccacacattttacgctacatttgcgcAttaaaaattatttgttattt; activated by MarA, SoxS, Rob. Strong evidence, PMID 1840644, 31964733.
